Text mining of the figure suggests these Homo sapiens genes: DHPS, DHFR, FPGS

Caption: Folate biosynthesis and utilization pathway (modified from reference ).
Paper: Functional Characterization of the Pneumocystis jirovecii Potential Drug Targets dhfs and abz2 Involved in Folate Biosynthesis. A. Luraschi, et al. Antimicrob Agents Chemother. 2015 May;59(5):2560-2566. PMC4394821, F1
Pathway figure: Folate biosynthesis and utilization pathway (modified from reference )
